Relations of Homo sapiens PDXK in Comparative Toxicogenomics Database, through Pathway Commons
Gene-to-gene relations here were derived automatically, often by joining two papers through a shared chemical. They need not mean that one gene acts on the other.

PDXK changes the state of DDC [PMID 18346762, 35151785]; GAD1 [PMID 15686475, 18346762, 35151785]; GAD2 [PMID 15686475, 15690345, 15836621, 18346762, 35151785]; HDC [PMID 18346762, 35151785].
PDXK controls consumption of Pyridoxal [PMID 18346762].
PDXK controls production of pyridoxal 5'-phosphate [PMID 18346762].
PDXK has its expression controlled by INS [PMID 28628672]; PIK3CA [PMID 20453058]; TGFB1 [PMID 30165855].
PDXK has its state changed by OGA.
PDXK is affected by 17beta-estradiol [PMID 30165855]; 17beta-hydroxy-17-methylestra-4,9,11-trien-3-one [PMID 17010196, 17152098]; 2,4-dibromophenyl 2,4,6-tribromophenyl ether [PMID 31675489]; 3,3',5,5'-tetrabromobisphenol A [PMID 31675489]; 3-isobutyl-1-methyl-7H-xanthine [PMID 28628672]; 4,4'-sulfonyldiphenol [PMID 31601247, 34186270]; 5-fluorouracil [PMID 16510598]; Bisphenol B [PMID 34186270]; N(alpha)-methyl-L-tryptophan [PMID 31054353]; aflatoxin B1 [PMID 30157460]; all-trans-retinoic acid [PMID 15498508, 17051635]; benzene [PMID 19162166]; benzo[a]pyrene [PMID 27901495]; benzo[a]pyrene diol epoxide I [PMID 19150397]; bisphenol A [PMID 28628672, 31601247, 34186270]; bisphenol F [PMID 28628672, 31601247, 34186270]; bortezomib [PMID 20977926]; cadmium dichloride [PMID 24527689]; chloropicrin [PMID 26352163]; cobalt dichloride [PMID 19376846]; copper(II) sulfate [PMID 19549813]; cyclosporin A [PMID 20106945]; decabromodiphenyl ether [PMID 31675489]; dexamethasone [PMID 28628672]; enzyme inhibitor [PMID 23301498].
PDXK is affected by formaldehyde [PMID 23649840]; indometacin [PMID 28628672]; isotretinoin [PMID 20436886]; ivermectin [PMID 32959892]; lead(0) [PMID 28903495]; lithium chloride [PMID 23527032]; menadione [PMID 20044591]; methylmercury chloride [PMID 28001369]; ozone [PMID 35430440]; paracetamol [PMID 21420995]; propanal [PMID 26079696]; sodium arsenite [PMID 29319823]; sodium dichromate [PMID 17685462]; temozolomide [PMID 31758290]; tert-butyl hydroperoxide [PMID 15336504]; testosterone enanthate [PMID 17440010]; tunicamycin [PMID 22378314, 29453283]; valproic acid [PMID 25979313, 29154799].